IMP biosynthesis via de novo pathway in Flavobacterium psychrophilum (strain ATCC 49511 / DSM 21280 / CIP 103535 / JIP02/86)

Class: Purine metabolism

Sub-pathway: 5-amino-1-(5-phospho-D-ribosyl)imidazole-4-carboxamide from 5-amino-1-(5-phospho-D-ribosyl)imidazole-4-carboxylate
Step 1 of 2: Phosphoribosylaminoimidazole-succinocarboxamide synthase, gene purC (FP1079), UniProt A6GYJ4, EC 6.3.2.6
  5-amino-1-(5-phospho-D-ribosyl)imidazole-4-carboxylate + L-aspartate + ATP = (2S)-2-[5-amino-1-(5-phospho-beta-D-ribosyl)imidazole-4-carboxamido]succinate + ADP + phosphate + 2 H(+) [RHEA:22628]
  Evidence for the pathway: by sequence model

Sub-pathway: N(2)-formyl-N(1)-(5-phospho-D-ribosyl)glycinamide from N(1)-(5-phospho-D-ribosyl)glycinamide (formate route)
Step 1 of 1: Formate-dependent phosphoribosylglycinamide formyltransferase, gene purT (FP0411), UniProt A6GWP9, EC 6.3.1.21
  N(1)-(5-phospho-beta-D-ribosyl)glycinamide + formate + ATP => N(2)-formyl-N(1)-(5-phospho-beta-D-ribosyl)glycinamide + ADP + phosphate + H(+) [RHEA:24829]
  Function: Involved in the de novo purine biosynthesis. Catalyzes the transfer of formate to 5-phospho-ribosyl-glycinamide (GAR), producing 5-phospho-ribosyl-N-formylglycinamide (FGAR). Formate is provided by PurU via hydrolysis of 10-formyl-tetrahydrofolate.
  Evidence for the pathway: by sequence model
